ABCD;Active_transporters
Organism: Homo sapiens
Source: Almen2009, classes

Members (4):
- ABCD1, ABCD2, ABCD3, ABCD4